# [Phe3]OT
Type: peptide

Targets:
1. OT receptor [OXTR] (agonist, full agonist; pKi 8.8; human; PMID 7774575, 8955347)
2. V1A receptor [Avpr1a] (agonist, full agonist; pKi 6.3; rat; PMID 7774575)
3. V2 receptor [AVPR2] (agonist, full agonist; pKi 7.1; human; PMID 7774575)